Pathway figure: Structural subunits of mannan-binding lectin (MBL) and ficolins
Paper: The Lectin Pathway of Complement and Rheumatic Heart Disease. Marcia Holsbach Beltrame, et al. Front Pediatr. 2014;2:148. PMC4300866, F3

Caption: Structural subunits of mannan-binding lectin (MBL) and ficolins. Both MBL and ficolins contain a short N-terminal cysteine-rich region followed by a collagen-like sequence [length given in number of amino acids (aa)]. The C-terminal region is a carbohydrate-recognition binding domain for MBL (shown as oval forms) and a fibrinogen-like domain for ficolins (shown as tulip forms). The polypeptides interact through its collagen-like region forming triple helices (trimers), which further associate into higher oligomeric arrangements (tetramers to hexamers). Despite the very different structures, ficolin polypeptides and trimers interact in the same way as MBL, forming high oligomeric forms (tetramers). MBL-associated serine proteases interact with the collagen-like region, thereby activating the lectin pathway of complement.
